YKR045C (SGD:S000001753)
GO-CAM causal activity model. Organism: Saccharomyces cerevisiae S288C.

Annotated activities:
- YKR045C has no recorded biological process [no data found: GO_REF:0000015]
- YKR045C has no recorded molecular function [no data found: GO_REF:0000015]
Other statements:
- YKR045C (located in cytoplasm) [high throughput direct assay: PMID 11914276]